MNXR201347: reaction in the MetaNetX namespace

Reaction: a uridine in mRNA (MNXM1090934) + S-adenosyl-L-methionine (MNXM1363767) = S-adenosyl-L-homocysteine (MNXM1102167) + a 5-methyluridine in mRNA (MNXM1563313)
Not balanced or not checked.
Compounds:
- a uridine in mRNA (MNXM1090934; rheaG:14658)
- S-adenosyl-L-methionine (MNXM1363767; chebi:59789), C15H23N6O5S, charge 1, SMILES C[S+](CC[C@H]([NH3+])C(=O)[O-])C[C@H]1O[C@@H](N2C=NC3=C2N=CN=C3N)[C@H](O)[C@@H]1O
- S-adenosyl-L-homocysteine (MNXM1102167; chebi:57856), C14H20N6O5S, charge 0, SMILES NC1=NC=NC2=C1N=CN2[C@@H]1O[C@H](CSCC[C@H]([NH3+])C(=O)[O-])[C@@H](O)[C@H]1O
- a 5-methyluridine in mRNA (MNXM1563313; rheaG:17793)

The same reaction in each source database:
- Rhea 69863: a uridine in mRNA + S-adenosyl-L-methionine = a 5-methyluridine in mRNA + S-adenosyl-L-homocysteine + H(+)
